Reaction: GDP-fucose synthase (MNXM1099748) + GDP-fucose (MNXM1099749) = Enzyme-ligand complex (MNXM162296)
Not balanced or not checked.
Compounds:
- GDP-fucose synthase (MNXM1099748; sabiorkM:30240)
- GDP-fucose (MNXM1099749; sabiorkM:30241)
- Enzyme-ligand complex (MNXM162296; sabiorkM:29030)

The same reaction in each source database:
- SABIO-RK: GDP-fucose synthase + GDP-fucose = Enzyme-ligand complex

Names: GDP-L-fucose synthase
EC numbers: 1.1.1.271 (GDP-L-fucose synthase)
Source identifiers: SABIO-RK 14432
MetaNetX MNXR172296
